Acetyl-CoA biosynthesis in Micrococcus luteus (strain ATCC 4698 / DSM 20030 / JCM 1464 / CCM 169 / CCUG 5858 / IAM 1056 / NBRC 3333 / NCIMB 9278 / NCTC 2665 / VKM Ac-2230) (Micrococcus lysodeikticus)

Class: Metabolic intermediate biosynthesis

Sub-pathway: acetyl-CoA from acetate
Step 1 of 2: Acetate kinase, gene ackA (Mlut_01770), UniProt C5C8D9, EC 2.7.2.1
  acetate + ATP = acetyl phosphate + ADP [RHEA:11352]
  Cofactors: Mg(2+), Mn(2+)
  Location: Cytoplasm
  Evidence for the pathway: by sequence model
